Organism: Homo sapiens

Complexes listed under this subunit:
1. [this subunit] x21 [PDB; PDB:8wkw, PDB:2ms7, PDB:3j6j]

Subunit: MAVS